Organism: Homo sapiens

Regulation collected from pathway and interaction resources:
1. FOXP3 (Forkhead box protein P3) regulates transcription of [this gene product] [HTRIdb; PMID 20554955]
2. Binding partners, no direction known: EXOC4 [HINT, Wang; PMID 25594178, 33961781]; EXOC5 [HINT, HuRI, IntAct, SPIKE, Wang; PMID 33961781, 32296183, 16713569]

Intercellular roles and location: intracellular

Target: EXOC6
Identifier: Q8TAG9
Protein name: Exocyst complex component 6